A lipid-related gene of Mus musculus (LIPID MAPS Proteome Database).

Disruption Phenotype: No visible phenotype. Mice lack detectable lipid droplets in heart. The triacylglycerol and fatty acid content in heart is lower. {ECO:0000269 PubMed:22532565}.
Function: Lipid droplet-associated protein that maintains the balance between lipogenesis and lipolysis and also regulates fatty acid oxidation in oxidative tissues. Recruits mitochondria to the surface of lipid droplets and is involved in lipid droplet homeostasis by regulating both the storage of fatty acids in the form of triglycerides and the release of fatty acids for mitochondrial fatty acid oxidation. In lipid droplet triacylglycerol hydrolysis, plays a role as a scaffolding protein for three major key lipolytic players: ABHD5, PNPLA2 and LIPE. Reduces the triacylglycerol hydrolase activity of PNPLA2 by recruiting and sequestering PNPLA2 to lipid droplets. Phosphorylation by PKA enables lipolysis probably by promoting release of ABHD5 from the perilipin scaffold and by facilitating interaction of ABHD5 with PNPLA2. Also increases lipolysis through interaction with LIPE and upon PKA-mediated phosphorylation of LIPE. {ECO:0000269 PubMed:17130488, ECO:0000269 PubMed:19064991, ECO:0000269 PubMed:21393244, ECO:0000269 PubMed:21885430, ECO:0000269 PubMed:22532565, ECO:0000269 PubMed:22675471, ECO:0000269 PubMed:23345411}.
Induction: Up-regulated by fasting, PPARD, PPARA and PLIN4. Increased in muscle of high-fat diet fed mice. Induced by unsaturated long chain fatty acid in muscle. {ECO:0000269 PubMed:16571721, ECO:0000269 PubMed:17130488, ECO:0000269 PubMed:17234449, ECO:0000269 PubMed:23423172, ECO:0000269 PubMed:23606724}.
Ptm: Phosphorylated by PKA. Phosphorylated on serine in skeletal muscle at rest or with lipolytic stimulation. {ECO:0000269 PubMed:17242355, ECO:0000269 PubMed:21393244}.
Similarity: Belongs to the perilipin family. {ECO:0000305}.
Subcellular Location: Lipid droplet. Cytoplasm. Mitochondrion {ECO:0000250}. Note=Lipid droplet surface-associated. Exchanges between lipid droplets and the cytoplasm.
Subunit: Homooligomer. Interacts with PNPLA2; prevents interaction of PNPLA2 with ABHD5. Interacts with ABHD5; targets ABHD5 to lipid droplets and promotes interaction of ABHD5 with PNPLA2. Interacts with LIPE. {ECO:0000269 PubMed:19064991, ECO:0000269 PubMed:19717842, ECO:0000269 PubMed:21148142, ECO:0000269 PubMed:21393244}.
Tissue Specificity: Highly expressed in oxidative tissues, including heart, liver, brown adipose tissue (BAT) and slow-twitch fibers of skeletal muscle. Lower expression in epididymal white adipose tissue and anterior tibialis and quadriceps. Expressed in adrenal glands. Isoform 2 has the highest expression in heart. {ECO:0000269 PubMed:16571721, ECO:0000269 PubMed:17130488, ECO:0000269 PubMed:17234449}.
GO function: identical protein binding (IPI); lipase binding (IPI)
GO process: lipid metabolic process (IEA); lipid particle organization (IMP); lipid storage (IMP); mitochondrion localization (IMP); negative regulation of fatty acid beta-oxidation (IDA); negative regulation of lipase activity (IMP); negative regulation of lipid catabolic process (IDA); negative regulation of peroxisome proliferator activated receptor signaling pathway (IDA); negative regulation of reactive oxygen species metabolic process (IMP); negative regulation of triglyceride catabolic process (IDA); positive regulation of fatty acid beta-oxidation (IDA); positive regulation of lipase activity (ISS); positive regulation of lipid storage (ISS); positive regulation of sequestering of triglyceride (IDA); positive regulation of triglyceride biosynthetic process (IDA)
GO component: cytoplasm (IDA); cytosol (IDA); lipid particle (IDA); mitochondrion (ISS)
Domains: Perilipin

This is Plin5, perilipin 5 (Mus musculus).